Pathway: N(7)-methylguanine-tRNA biosynthesis
Organism: Porphyromonas gingivalis (strain ATCC BAA-308 / W83)

Class: tRNA modification

Member: tRNA (guanine-N(7)-)-methyltransferase, gene trmB (PG_0960), UniProt Q7MVS9, EC 2.1.1.33
  guanosine(46) in tRNA + S-adenosyl-L-methionine = N(7)-methylguanosine(46) in tRNA + S-adenosyl-L-homocysteine [RHEA:42708]
  Evidence for the pathway: by sequence model
